EC 3.4.21.76: Myeloblastin (BRENDA) (part 1 of 6)
Reaction: Hydrolysis of proteins, including elastin, by preferential cleavage: -Ala-/- > -Val-/-
Class: Hydrolases > Acting on peptide bonds (peptidases) > Serine endopeptidases
Synonyms: Leukocyte proteinase 3, Leukocyte proteinase 4, Wegener's granulomatosis autoantigen, Proteinase PR-3, Proteinase-3, PMNL proteinase, AGP7, C-ANCA antigen, P29, PR3, Wegener's autoantigen, human leukocyte proteinase 3, human proteinase 3, proteinase 3, neutrophil proteinase 3, myeloblastin, proteinase3, SAP3, protease 3, neutrophil protease PR3, surface proteinase 3, secreted aspartic proteinase 3, Wegener autoantigen, PR-3, p29b, PRTN3, Pr 3, hPR-3, human PR3, xPR-3, Xenopus PR3, neutrophil serine protease, membrane proteinase 3, mPR3, membrane-associated proteinase 3, mP3, neutrophilic serine protease proteinase 3

Protein in Homo sapiens: healthy [Kam 1992]; studied in [Labbaye 1991, Rao 1991, Brubaker 1992, Hoidal 1994, Dolman 1992, Renesto 1994, Rao 1996, Wiedow 1993, Mueller 2007, Kantari 2007, Jenne 2006, Csernok 2008, Hajjar 2007, Specks 2007, Korkmaz 2007, Vong 2007, Fridlich 2006, Bauer 2007, Villegas-Mendez 2007, Armstrong 2009, Kasuga 2008, Wysocka 2010a, Wysocka 2010b, Hu 2009a, Joosten 2009]; studied in [Hu 2009b, Hajjar 2010, Korkmaz 2009, Kahn 2009, Kuhl 2010, Hajjar 2009, Hua 2009, Piesche 2009, Abdgawad 2010, Kaellquist 2010, Kantari 2011, Kim 2011]; Wegener's granulomatosis [Dolman 1993]; human [Korkmaz 2002, Groutas 1997, Groutas 1998, He 2000, Goldmann 1999, Witko-Sarsat 2002, Koehl 2003, Campbell 2000, Stummann 1997]; PRTN3 (P24158) [Korkmaz 2004, Lombard 2005, Csernok 2006, Zani 2004, Nobar 2005, Wiesner 2005, Hirche 2004, Dublet 2005, Pederzoli 2005, Hajjar 2006, Schreiber 2004, Pendergraft 2004, Novick 2006, Korkmaz 2008, Damoiseaux 2009, Broemstrup 2010, Hwang 2015, Hinkofer 2015, Hinkofer 2013, Budnjo 2014, Grzywa 2019, Popow-Stellmaszyk 2018, Fu 2018, Chen 2018, Martin 2016]
Natural substrates and products in Homo sapiens: involved in control of growth and differentiation of human leukemia cells, potent microbicidal activity, is the target antigen of cytoplasmic-staining antineutrophil cytoplasmic autoantibodies circulating in Wegener's granulomatosis [Hoidal 1994]; potent proinflammatory potential, expressed by phagocytic cells of the immune system [Goldmann 1999, Campbell 2000]; PR3 is capable of hydrolyzing several extracellular matrix proteins including collagen, elastin, fibronectin and laminin [Grzywa 2019]
Substrates and products in Homo sapiens: Succinyl-Ala-Ala-norvaline thiobenzyl ester + H2O -> ? [Kam 1992]; Tert-Butyloxycarbonyl-Ala-Ala-Ala thiobenzyl ester + H2O -> ? [Kam 1992]; Tert-Butyloxycarbonyl-Ala-Ala-Ile thiobenzyl ester + H2O -> ? [Kam 1992]; Tert-Butyloxycarbonyl-Ala-Ala-Met thiobenzyl ester + H2O -> ? [Kam 1992]; Tert-Butyloxycarbonyl-Ala-Ala-norvaline thiobenzyl ester + H2O -> ? (best substrate) [Kam 1992, Dolman 1993]; Tert-Butyloxycarbonyl-Ala-Ala-Val thiobenzyl ester + H2O -> ? [Kam 1992]; Collagen type IV + H2O -> Hydrolyzed collagen type IV (no or minimal activity against interstitial collagens type I and III) [Rao 1991, Hoidal 1994]; Fibronectin + H2O -> Hydrolyzed fibronectin [Rao 1991, Hoidal 1994]; laminin + H2O -> fragments of laminin [Rao 1991, Hoidal 1994]; Vitronectin + H2O -> Hydrolyzed vitronectin [Rao 1991, Hoidal 1994]; Peptidyl thiobenzyl ester + H2O -> ? (the preferred P1 residue is a small hydrophobic amino acid such as aminobutyric acid, norvaline, valine or alanine, in decreasing order of preference) [Brubaker 1992]; azocasein + H2O -> fragments of azocasein [Hoidal 1994]; Hemoglobin + H2O -> Hydrolyzed hemoglobin [Hoidal 1994]; Elastin + H2O -> Hydrolyzed elastin [Rao 1996, Dolman 1993, Korkmaz 2008]; 2-aminobenzoyl-APEEIM(o)DRQ-N-(2,4-dinitrophenyl)ethylenediamine + H2O -> ? [Korkmaz 2002]; 2-aminobenzoyl-APEEIMDRQ-N-(2,4-dinitrophenyl)ethylenediamine + H2O -> ? [Korkmaz 2002]; 2-aminobenzoyl-APEEIMMDRQ-N-(2,4-dinitrophenyl)ethylenediamine + H2O -> ? [Korkmaz 2002]; 2-aminobenzoyl-EAIPMSIPPEVKFNKQ-N-(2,4-dinitrophenyl)ethylenediamine + H2O -> ? [Korkmaz 2002]; 2-aminobenzoyl-EAIPMSIPQ-N-(2,4-dinitrophenyl)ethylenediamine + H2O -> ? [Korkmaz 2002]; 2-aminobenzoyl-GIATFCM(o)LM(o)PEQ-N-(2,4-dinitrophenyl)ethylenediamine + H2O -> ? [Korkmaz 2002]; 2-aminobenzoyl-GIATFCMLMPEQ-N-(2,4-dinitrophenyl)ethylenediamine + H2O -> ? [Korkmaz 2002]; 2-aminobenzoyl-IVSARMAPEEIIMDRQ-N-(2,4-dinitrophenyl)ethylenediamine + H2O -> ? [Korkmaz 2002]; 2-aminobenzoyl-MMRCAQ-N-(2,4-dinitrophenyl)ethylenediamine + H2O -> ? [Korkmaz 2002]; 2-aminobenzoyl-TFCM(o)LEQ-N-(2,4-dinitrophenyl)ethylenediamine + H2O -> ? [Korkmaz 2002]; 2-aminobenzoyl-TFCMLEQ-N-(2,4-dinitrophenyl)ethylenediamine + H2O -> ? [Korkmaz 2002]; 2-aminobenzoyl-VADCAQ-N-(2,4-dinitrophenyl)ethylenediamine + H2O -> ? [Korkmaz 2002]; 2-aminobenzoyl-VAECCQ-N-(2,4-dinitrophenyl)ethylenediamine + H2O -> ? [Korkmaz 2002]; 2-aminobenzoyl-VSARQ-N-(2,4-dinitrophenyl)ethylenediamine + H2O -> ? [Korkmaz 2002]
Substrates and products in Homo sapiens: no significant hydrolysis of 2-aminobenzoyl-EAIPM(o)SIPPEVKFNKQN-(2,4dinitrophenyl)ethylenediamine and 2-aminobenzoyl-EAIPM(o)SIPQN-(2,4dinitrophenyl)ethylenediamine [Korkmaz 2002]; N-t-Boc-L-alanine-p-nitrophenyl-ester + H2O -> ? [Goldmann 1999]; Boc-Ala-Pro-Nva-SBzl + H2O -> ? [Witko-Sarsat 2002]; PR3 induced cell proliferation is dependent on its serine proteinase activity [Witko-Sarsat 2002]; p21 protein + H2O -> ? [Witko-Sarsat 2002]; (7-methoxycoumarin-4-yl)acetyl-Ala-Ala-Ala-Ala-Lys-Gly-Asp-Dpa-NH2 + H2O -> ? [Koehl 2003]; (7-methoxycoumarin-4-yl)acetyl-Ala-Ala-Pro-Leu-Lys-Gly-Asp-Dpa-NH2 + H2O -> ? [Koehl 2003]; (7-methoxycoumarin-4-yl)acetyl-Ala-Ala-Pro-Val-Lys-Gly-Asp-Dpa-NH2 + H2O -> ? [Koehl 2003]; (7-methoxycoumarin-4-yl)acetyl-Lys(2-picolinoyl)-Tyr-Asp-Ala-Lys-Gly-Asp-Dpa-NH2 + H2O -> ? [Koehl 2003]; (7-methoxycoumarin-4-yl)acetyl-Lys(2-picolinoyl)-Tyr-Asp-Ile-Lys-Gly-Asp-Dpa-NH2 + H2O -> ? [Koehl 2003]; (7-methoxycoumarin-4-yl)acetyl-Lys(2-picolinoyl)-Val-Glu-Ala-Lys-Gly-Asp-Dpa-NH2 + H2O -> ? [Koehl 2003]; Ac-Ala-Ala-Pro-Ala-p-nitroanilide + H2O -> ? [Koehl 2003]; Ac-Ala-Ala-Pro-Val-p-nitroanilide + H2O -> ? [Koehl 2003]; Boc-Ala-Ala-Pro-Ala-p-nitroanilide + H2O -> ? [Koehl 2003]; MeOSuc-Ala-Ala-Pro-Val-p-nitroanilide + H2O -> ? [Koehl 2003]; MeOSuc-Lys(2-picolinoyl)-Ala-Pro-Val-p-nitroanilide + H2O -> ? [Koehl 2003]; MeOSuc-Lys(2-picolinoyl)-Tyr-Asp-Ala-p-nitroanilide + H2O -> ? [Koehl 2003]; MeOSuc-Lys(2-picolinoyl)-Tyr-Asp-Val-p-nitroanilide + H2O -> ? [Koehl 2003]; Suc-Ala-Ala-Ala-Ala-p-nitroanilide, Suc-Ala-Ala-Pro-Met-p-nitroanilide, Suc-Ala-Ala-Pro-Leu, and Suc-Ala-Ala-Pro-Nle-p-nitroanilide -p-nitroanilide are no substrates [Koehl 2003]; Suc-Ala-Ala-Asp-Val-p-nitroanilide + H2O -> ? [Koehl 2003]; Suc-Ala-Ala-Glu-Val-p-nitroanilide + H2O -> ? [Koehl 2003]; Suc-Ala-Ala-Pro-2-aminobutyric acid-p-nitroanilide + H2O -> ? [Koehl 2003]; Suc-Ala-Ala-Pro-Ala-p-nitroanilide + H2O -> ? [Koehl 2003]; Suc-Ala-Ala-Pro-Ile-p-nitroanilide + H2O -> ? [Koehl 2003]; Suc-Ala-Ala-Pro-Nva-p-nitroanilide + H2O -> ? [Koehl 2003]; Suc-Ala-Ala-Pro-Val-p-nitroanilide + H2O -> ? [Koehl 2003]; Suc-Ala-Tyr-Leu-Val-p-nitroanilide + H2O -> ? [Koehl 2003]; Suc-Ala4-p-nitroanilide + H2O -> ? [Koehl 2003]; Suc-Leu-Val-Glu-Ala-p-nitroanilide + H2O -> ? [Koehl 2003]; Boc-Ala-Ala-Nva-SBzl + H2O -> ? [Campbell 2000]; Abz-APEEIMDDQ-ethylene diamine 2,4 dinitrophenyl + H2O -> ? (37°C, pH 7.4, 150 mM NaCl, kcat/KM = 2.5/mM/s) [Korkmaz 2004]
Substrates and products in Homo sapiens: Abz-APEEIMDQQ-ethylene diamine 2,4 dinitrophenyl + H2O -> ? (37°C, pH 7.4, 150 mM NaCl, kcat/KM = 2/mM/s) [Korkmaz 2004]; Abz-APEEIMDRQ-ethylene diamine 2,4 dinitrophenyl + H2O -> ? (37°C, pH 7.4, 150 mM NaCl, kcat/KM = 14.6/mM/s) [Korkmaz 2004]; Abz-APEEIMDRY-ethylene diamine 2,4 dinitrophenyl + H2O -> ? (37°C, pH 7.4, 150 mM NaCl, kcat/KM = lower than 1/mM/s) [Korkmaz 2004]; Abz-APEEIMDRYQ-ethylene diamine 2,4 dinitrophenyl + H2O -> ? (37°C, pH 7.4, 150 mM NaCl, kcat/KM = 3.2/mM/s) [Korkmaz 2004]; Abz-APEEIMDYQ-ethylene diamine 2,4 dinitrophenyl + H2O -> ? (37°C, pH 7.4, 150 mM NaCl, kcat/KM = 2.6/mM/s) [Korkmaz 2004]; Abz-APEEIMPRQ-ethylene diamine 2,4 dinitrophenyl + H2O -> ? (37°C, pH 7.4, 150 mM NaCl, kcat/KM = lower than 1/mM/s) [Korkmaz 2004]; Abz-APEEIMRRQ-ethylene diamine 2,4 dinitrophenyl + H2O -> ? (37°C, pH 7.4, 150 mM NaCl, kcat/KM = lower than 1/mM/s) [Korkmaz 2004]; Abz-VADCADQ-ethylene diamine 2,4 dinitrophenyl + H2O -> ? (37°C, pH 7.4, 150 mM NaCl, kcat/KM = 614/mM/s) [Korkmaz 2004]; Abz-VADCADRY(NO2) + H2O -> ? (37°C, pH 7.4, 150 mM NaCl, kcat/KM = 651/mM/s) [Korkmaz 2004]; Abz-VADCADY(NO2) + H2O -> ? (37°C, pH 7.4, 150 mM NaCl, kcat/KM = 630/mM/s) [Korkmaz 2004]; Abz-VADCAPY(NO2) + H2O -> ? (37°C, pH 7.4, 150 mM NaCl, kcat/KM = lower than 1/mM/s) [Korkmaz 2004]; Abz-VADCAQ-ethylene diamine 2,4 dinitrophenyl + H2O -> ? (37°C, pH 7.4, 150 mM NaCl, kcat/KM = 292/mM/s) [Korkmaz 2004]; Abz-VADCARY(NO2) + H2O -> ? (37°C, pH 7.4, 150 mM NaCl, kcat/KM = 3.8/mM/s) [Korkmaz 2004]; Abz-VADCAY(NO2) + H2O -> ? (37°C, pH 7.4, 150 mM NaCl, kcat/KM = 10.9/mM/s) [Korkmaz 2004]; (VGVAPG)2V + H2O -> ? (pH 8.6, room temperature) [Lombard 2005]; (VGVAPG)3V + H2O -> ? (pH 8.6, room temperature) [Lombard 2005]; APG(VGVAPG)2V + H2O -> ? (pH 8.6, room temperature) [Lombard 2005]; Boc-Ala-Ala-Nva-thiobenzylester + H2O -> ? (pH 8.6, room temperature) [Lombard 2005]; no reaction with VGVAPGV and VAPGVGVAPGV [Lombard 2005]; MeO-Suc-Ala-Ala-Pro-Val-4-nitroanilide + H2O -> MeO-Suc-Ala-Ala-Pro-Val + 4-nitroaniline [Csernok 2006]; PAR-2 + H2O -> ? (PAR-2 = protease-activated receptor 2) [Csernok 2006]; MeO-Suc-Lys-(pico)-Ala-Pro-Val-thiobenzylester + H2O -> ? (25°C) [Zani 2004]; methoxysuccinyl-lysyl-(2-picolinoyl)-Ala-Pro-Val-p-nitroanilide + H2O -> ? (pH 7.4, 150 mM NaCl) [Nobar 2005]; methoxysuccinyl-lysyl-(2-picolinoyl)-Ala-Pro-Val-thiobenzylester + H2O -> ? (pH 7.4, 150 mM NaCl, 3 mM 4,4-dithiodipyridine) [Nobar 2005]; MeOSuc-AAPV-4-nitroanilide + H2O -> MeOSuc-AAPV + 4-nitroaniline (52 mM NaCl, 0.5% Triton X-100 (w/v), 10% dimethylformamide (v/v), pH 8.0) [Wiesner 2005]
Substrates and products in Homo sapiens: MeOSuc-AIPM-4-nitroanilide + H2O -> MeOSuc-AIPM + 4-nitroaniline (52 mM NaCl, 0.5% Triton X-100 (w/v), 10% dimethylformamide (v/v), pH 8.0) [Wiesner 2005]; oxidized insulin B chain + H2O -> ? (52 mM NaCl, 0.5% Triton X-100 (w/v), 10% dimethylformamide (v/v), pH 8.0) [Wiesner 2005]; Suc-AAA-4-nitroanilide + H2O -> Suc-AAA + 4-nitroaniline (52 mM NaCl, 0.5% Triton X-100 (w/v), 10% dimethylformamide (v/v), pH 8.0, very low activity) [Wiesner 2005]; Suc-AAPL-4-nitroanilide + H2O -> Suc-AAPL + 4-nitroaniline (52 mM NaCl, 0.5% Triton X-100 (w/v), 10% dimethylformamide (v/v), pH 8.0, very low activity) [Wiesner 2005]; Suc-AAPV-4-nitroanilide + H2O -> Suc-AAPV + 4-nitroaniline (52 mM NaCl, 0.5% Triton X-100 (w/v), 10% dimethylformamide (v/v), pH 8.0) [Wiesner 2005]; N-Boc-Ala-o-nitrophenol + H2O -> ? (37°C, pH 7.4) [Hirche 2004]; surfactant protein D + H2O -> ? (37°C, pH 7.4; product: a fragment of about 35000 Da) [Hirche 2004]; p21 + H2O -> ? (pH 7.4, 30°C) [Dublet 2005]; Boc-Ala-Pro-Nva-thiobenzylester + H2O -> ? (pH 7.5, serine-protease activity of PR3) [Pederzoli 2005]; procaspase-3 + H2O -> ? (37°C; product: in vitro, purified PR3 cleaves procaspase-3 into an active 22 kDa fragment) [Pederzoli 2005]; Abz-VADVKDRQ-ethylene diamine 2,4 dinitrophenyl + H2O -> ? [Hajjar 2006]; VADVKDR + H2O -> ? (37°C, pH 7.4, 0.75 M NaCl) [Hajjar 2006]; BID + H2O -> ? (37°C, Bid = BH3 interacting domain death agonist) [Pendergraft 2004]; nuclear factor-kappaB + H2O -> ? [Pendergraft 2004]; p21 + H2O -> ? (37°C, cleavage occurs between Thr80 and Gly81) [Pendergraft 2004]; IL-32 + H2O -> ? (37°C) [Novick 2006]; no cleavage of IFN-alpha2 [Novick 2006]; Abz-VADCRDRQ-EDDnp + H2O -> Abz-VADCR + DRQ-EDDnp (best synthetic substrate) [Korkmaz 2008]; FRET + H2O -> ? [Korkmaz 2008]; IL-18 + H2O -> ? [Korkmaz 2008]; IL-1beta + H2O -> ? [Korkmaz 2008]; substrate specificity for small hydrophobic residues at P1 position (Val, Cys, Ala, Met, Ser and Leu) [Korkmaz 2008]; NF-kappaB + H2O -> ? [Korkmaz 2008]; oxidized insulin B chain + H2O -> ? [Korkmaz 2008]; p21 + H2O -> ? [Korkmaz 2008, Korkmaz 2007]; protease-activated receptor-2 + H2O -> ? [Korkmaz 2008, Mueller 2007]; TNF-alpha + H2O -> ? [Korkmaz 2008]; IL-32 + H2O -> ? [Mueller 2007]; PR3 induces phenotypic and functional maturation of blood monocyte-derived iDCs [Csernok 2008]; protease-activated receptor-2 -> ? (PR3 may possess the capacity to interact and activate protease-activated receptor-2 expressing antigen-presenting cells and thereby potentially link this proinflammatory activity to the initiation of an adaptive immune response (induction of PR3-specific T cells)) [Csernok 2008]
Substrates and products in Homo sapiens: VADVKDR + H2O -> ? (highly specific of and efficiently cleaved by human PR3) [Hajjar 2007]; VARVRDR + H2O -> ? [Hajjar 2007]; N-methoxysuccinyl-Ala-Ala-Pro-Val-pNA + H2O -> ? [Specks 2007]; Abz-GIATDCRDRPEQ-EDDnp + H2O -> ? [Korkmaz 2007]; Abz-GIATFCDLMPEQ-EDDnp + H2O -> ? [Korkmaz 2007]; Abz-GIATFCMKMPEQ-EDDnp + H2O -> ? [Korkmaz 2007]; Abz-GIATFCMLMPEQ-EDDnp + H2O -> ? [Korkmaz 2007]; Abz-GIATFCRLMPEQ-EDDnp + H2O -> ? [Korkmaz 2007]; Abz-GRATFCMLMPEQ-EDDnp + H2O -> ? [Korkmaz 2007]; Abz-VADCADQ-EDDnp + H2O -> ? [Korkmaz 2007]; Abz-VADCADQ-ethylene diamine 2,4 dinitrophenyl + H2O -> ? [Korkmaz 2007]; Abz-VADCADRQ-EDDnp + H2O -> Abz-VADCA + DRQ-EDDnp [Korkmaz 2007]; Abz-VADCAQ-EDDnp + H2O -> ? [Korkmaz 2007]; Abz-VADCDDRQ-EDDnp + H2O -> Abz-VADCD + DRQ-EDDnp [Korkmaz 2007]; Abz-VADCRDRQ-EDDnp + H2O -> Abz-VADCR + DRQ-EDDnp [Korkmaz 2007]; Abz-VADnVADRQ-EDDnp + H2O -> Abz-VADnVA + DRQ-EDDnp [Korkmaz 2007]; Abz-VADnVADYQ-EDDnp + H2O -> ? [Korkmaz 2007]; Abz-VADnVRDRQ-EDDnp + H2O -> Abz-VADnVR + DRQ-EDDnp [Korkmaz 2007]; Abz-VADnVRDYQ-EDDnp + H2O -> ? [Korkmaz 2007]; Abz-VADVKDRQ-EDDnp + H2O -> Abz-VADVK + DRQ-EDDnp [Korkmaz 2007]; Abz-VARCRDRQ-EDDnp + H2O -> Abz-VARCR + DRQ-EDDnp [Korkmaz 2007]; Asp-61, Lys-99, and Arg-143 in Pr3 are in the vicinity of the substrate binding site that extends from at least subsites S4 to S3'. Subsites S1' to S3' are all in the vicinity of charged residues. Ionic interactions involving residue P3' and Asp-61 are not essential for substrate binding but elongation of the peptide chain helps to stabilize the substrate, improving catalytic efficiency [Korkmaz 2007]; NFkappaB + H2O -> ? [Korkmaz 2007]; pro-TNFalpha + H2O -> ? [Korkmaz 2007]; annexin 1 + H2O -> ? (proteinase 3 is the main enzyme responsible for cleavage in the N terminus region of the protein) [Vong 2007]; endothelial cell protein C receptor + H2O -> ? (PR3 produces multiple cleavages, with early products including 20 kDa N-terminal and C-terminal (after Lys176) fragments. High affinity interaction between PR3 and the endothelial cell protein C receptor (KD of 18.5102 nanomol)) [Villegas-Mendez 2007]; tumour necrosis factor-alpha + H2O PR-3-mediated cleavage of tumour necrosis factor-alpha in usual interstitial pneumonia, which may have implications for future therapeutic targeting of tumour necrosis factor-alpha converting enzyme (TACE); products: (not stated) [Armstrong 2009]; Abz-Tyr-Tyr-Abu-(5-amino-2-nitrobenzamide) + H2O -> Abz-Tyr-Tyr-Abu + 5-amino-2-nitrobenzamide [Wysocka 2010a]
Substrates and products in Homo sapiens: Abz-Tyr-Tyr-Abu-(5-amino-2-nitrobenzoyl)-Ala-NH2 + H2O -> Abz-Tyr-Tyr-Abu + (5-amino-2-nitrobenzoyl)-Ala-NH2 [Wysocka 2010a]; Abz-Tyr-Tyr-Abu-(5-amino-2-nitrobenzoyl)-Arg-NH2 + H2O -> Abz-Tyr-Tyr-Abu + (5-amino-2-nitrobenzoyl)-Arg-NH2 [Wysocka 2010a]; Abz-Tyr-Tyr-Abu-(5-amino-2-nitrobenzoyl)-Asn-NH2 + H2O -> Abz-Tyr-Tyr-Abu + (5-amino-2-nitrobenzoyl)-Asn-NH2 [Wysocka 2010a]; Abz-Tyr-Tyr-Abu-(5-amino-2-nitrobenzoyl)-Asp-NH2 + H2O -> Abz-Tyr-Tyr-Abu + (5-amino-2-nitrobenzoyl)-Asp-NH2 [Wysocka 2010a]; Abz-Tyr-Tyr-Abu-(5-amino-2-nitrobenzoyl)-Gln-NH2 + H2O -> Abz-Tyr-Tyr-Abu + (5-amino-2-nitrobenzoyl)-Gln-NH2 (is hydrolyzed by PR3 within 20 min, yielding (5-amino-2-nitrobenzoyl)-Gln-NH2 and Abz-Tyr-Tyr-Abu fragments with retention times of 10.4 and 12.3 min, respectively) [Wysocka 2010a]; Abz-Tyr-Tyr-Abu-(5-amino-2-nitrobenzoyl)-Glu-NH2 + H2O -> Abz-Tyr-Tyr-Abu + (5-amino-2-nitrobenzoyl)-Glu-NH2 [Wysocka 2010a]; Abz-Tyr-Tyr-Abu-(5-amino-2-nitrobenzoyl)-Gly-NH2 + H2O -> Abz-Tyr-Tyr-Abu + (5-amino-2-nitrobenzoyl)-Gly-NH2 [Wysocka 2010a]; Abz-Tyr-Tyr-Abu-(5-amino-2-nitrobenzoyl)-His-NH2 + H2O -> Abz-Tyr-Tyr-Abu + (5-amino-2-nitrobenzoyl)-His-NH2 [Wysocka 2010a]; Abz-Tyr-Tyr-Abu-(5-amino-2-nitrobenzoyl)-Ile-NH2 + H2O -> Abz-Tyr-Tyr-Abu + (5-amino-2-nitrobenzoyl)-Ile-NH2 [Wysocka 2010a]; Abz-Tyr-Tyr-Abu-(5-amino-2-nitrobenzoyl)-Leu-NH2 + H2O -> Abz-Tyr-Tyr-Abu + (5-amino-2-nitrobenzoyl)-Leu-NH2 [Wysocka 2010a]; Abz-Tyr-Tyr-Abu-(5-amino-2-nitrobenzoyl)-Lys-NH2 + H2O -> Abz-Tyr-Tyr-Abu + (5-amino-2-nitrobenzoyl)-Lys-NH2 [Wysocka 2010a]; Abz-Tyr-Tyr-Abu-(5-amino-2-nitrobenzoyl)-Phe-NH2 + H2O -> Abz-Tyr-Tyr-Abu + (5-amino-2-nitrobenzoyl)-Phe-NH2 [Wysocka 2010a]; Abz-Tyr-Tyr-Abu-(5-amino-2-nitrobenzoyl)-Pro-NH2 + H2O -> Abz-Tyr-Tyr-Abu + (5-amino-2-nitrobenzoyl)-Pro-NH2 [Wysocka 2010a]; Abz-Tyr-Tyr-Abu-(5-amino-2-nitrobenzoyl)-Ser-NH2 + H2O -> Abz-Tyr-Tyr-Abu + (5-amino-2-nitrobenzoyl)-Ser-NH2 [Wysocka 2010a]; Abz-Tyr-Tyr-Abu-(5-amino-2-nitrobenzoyl)-Thr-NH2 + H2O -> Abz-Tyr-Tyr-Abu + (5-amino-2-nitrobenzoyl)-Thr-NH2 [Wysocka 2010a]; Abz-Tyr-Tyr-Abu-(5-amino-2-nitrobenzoyl)-Trp-NH2 + H2O -> Abz-Tyr-Tyr-Abu + (5-amino-2-nitrobenzoyl)-Trp-NH2 [Wysocka 2010a]; Abz-Tyr-Tyr-Abu-(5-amino-2-nitrobenzoyl)-Tyr-NH2 + H2O -> Abz-Tyr-Tyr-Abu + (5-amino-2-nitrobenzoyl)-Tyr-NH2 [Wysocka 2010a]; Abz-Tyr-Tyr-Abu-(5-amino-2-nitrobenzoyl)-Val-NH2 + H2O -> Abz-Tyr-Tyr-Abu + (5-amino-2-nitrobenzoyl)-Val-NH2 [Wysocka 2010a]; most intense proteolysis of peptides with polar noncharged acid residues: Gln and Asn followed by Ser. Less active are peptides with negatively charged Glu and Asp. The presence of Lys and Arg gives substrates with susceptibility rates one order of magnitude lower [Wysocka 2010a]

References:
[Kam 1992] Kam, C.M.; Kerrigan, J.E.; Dolman, K.M.; Goldschmeding, R.; von dem Borne, A.E.G.K.; Powers, J.C. Substrate and inhibitor studies on proteinase 3 (1992), FEBS Lett., 297, 119-123.
[Labbaye 1991] Labbaye, C.; Musette, P.; Cayre, Y.E. Wegener autoantigen and myeloblastin are encoded by a single mRNA (1991), Proc. Natl. Acad. Sci. USA, 88, 9253-9256.
[Rao 1991] Rao, N.V.; Wehner, N.G.; Marshall, B.C.; Gray, W.R.; Gray, B.H.; Hoidal, J.R. Characterization of proteinase-3 (PR-3), a neutrophil serine proteinase. Structural and functional properties (1991), J. Biol. Chem., 266, 9540-9548.
[Brubaker 1992] Brubaker, M.J.; Groutas, W.C.; Hoidal, J.R.; Rao, N.V. Human neutrophil proteinase 3: mapping of the substrate binding site using peptidyl thiobenzyl esters (1992), Biochem. Biophys. Res. Commun., 188, 1318-1324.
[Hoidal 1994] Hoidal, J.R.; Rao, N.V.; Gray, B. Myeloblastin: leukocyte proteinase 3 (1994), Methods Enzymol., 244, 61-67.
[Dolman 1992] Dolman, K.M.; van de Wiel, B.A.; Kam, C.M.; Abbink, J.J.; Hack, C.E.; Sonnenberg, A.; Powers, J.C.; van dem Borne, A.E.G.K.; Goldscheding, R. Determination of proteinase 3-alpha 1-antitrypsin complexes in inflammatory fluids (1992), FEBS Lett., 314, 117-121.
[Renesto 1994] Renesto, P.; Halbwachs-Mecarelli, L.; Nusbaum, P.; Lesavre, P.; Chignard, M. Proteinase 3. A neutrophil proteinase with activity on platelets (1994), J. Immunol., 152, 4612-4617.
[Rao 1996] Rao, N.V.; Rao, G.V.; Marshall, B.C.; Hoidal, J.R. Biosynthesis and processing of proteinase 3 in U937 cells. Processing pathways are distinct from those of cathepsin G (1996), J. Biol. Chem., 271, 2972-2978.
[Dolman 1993] Dolman, K.M.; van de Wiel, B.A.; Kam, C.M.; Kerrigan, J.E.; Hack, C.E.; van dem Borne, A.E.G.K.; Powers, J.C.; Goldschmeding, R. Proteinase 3: substrate specificity and possible pathogenetic effect of Wegeners granulomatosis autoantibodies (c-ANCA) by dysregulation of the enzyme (1993), Adv. Exp. Med. Biol., 336, 55-60.
[Wiedow 1993] Wiedow, O.; Luedemann, J.; Utecht, B.; Christophers, E. Inhibition of proteinase 3 activity by peptides derived from human epidermis (1993), Adv. Exp. Med. Biol., 336, 61-66.
[Korkmaz 2002] Korkmaz, B.; Attucci, S.; Hazouard, E.; Ferrandiere, M.; Jourdan, M.L.; Brillard-Bourdet, M.; Juliano, L.; Gauthier, F. Discriminating between the activities of human neutrophil elastase and proteinase 3 using serpin-derived fluorogenic substrates (2002), J. Biol. Chem., 277, 39074-39081.
[Groutas 1997] Groutas, W.C.; Ruan, S.; Kuang, R.; Hook, J.B.; Sands, H. Inhibition of human leukocyte proteinase 3 by a novel recombinant serine proteinase inhibitor (LEX032) (1997), Biochem. Biophys. Res. Commun., 233, 697-699.
[Groutas 1998] Groutas, W.C.; Kuang, R.; Ruan, S.; Epp, J.B.; Venkataraman, R.; Truong, T.M. Potent and specific inhibition of human leukocyte elastase, cathepsin G and proteinase 3 by sulfone derivatives employing the 1,2,5-thiadiazolidin-3-one 1,1 dioxide scaffold (1998), Bioorg. Med. Chem., 6, 661-671.
[He 2000] He, S.; Kuang, R.; Venkataraman, R.; Tu, J.; Truong, T.M.; Chan, H.K.; Groutas, W.C. Potent inhibition of serine proteases by heterocyclic sulfide derivatives of 1,2,5-thiadiazolidin-3-one 1,1 dioxide (2000), Bioorg. Med. Chem., 8, 1713-1717.
[Goldmann 1999] Goldmann, W.H.; Niles, J.L.; Arnaout, M.A. Interaction of purified human proteinase 3 (PR3) with reconstituted lipid bilayers (1999), Eur. J. Biochem., 261, 155-162.
[Witko-Sarsat 2002] Witko-Sarsat, V.; Canteloup, S.; Durant, S.; Desdouets, C.; Chabernaud, R.; Lemarchand, P.; Descamps-Latscha, B. Cleavage of p21waf1 by proteinase-3, a myeloid-specific serine protease, potentiates cell proliferation (2002), J. Biol. Chem., 277, 47338-47347.
[Koehl 2003] Koehl, C.; Knight, C.G.; Bieth, J.G. Compared action of neutrophil proteinase 3 and elastase on model substrates. Favorable effect of S'-P' interactions on proteinase 3 catalysts (2003), J. Biol. Chem., 278, 12609-12612.
[Campbell 2000] Campbell, E.J.; Campbell, M.A.; Owen, C.A. Bioactive proteinase 3 on the cell surface of human neutrophils: quantification, catalytic activity, and susceptibility to inhibition (2000), J. Immunol., 165, 3366-3374.
[Stummann 1997] Stummann, L.; Wiik, A. A simple high yield procedure for purification of human proteinase 3, the main molecular target of cANCA (1997), J. Immunol. Methods, 206, 35-42.
[Korkmaz 2004] Korkmaz, B.; Attucci, S.; Moreau, T.; Godat, E.; Juliano, L.; Gauthier, F. Design and use of highly specific substrates of neutrophil elastase and proteinase 3 (2004), Am. J. Respir. Cell Mol. Biol., 30, 801-807.
[Lombard 2005] Lombard, C.; Bouchu, D.; Wallach, J.; Saulnier, J. Proteinase 3 hydrolysis of peptides derived from human elastin exon 24 (2005), Amino Acids, 28, 403-408.
[Csernok 2006] Csernok, E.; Ai, M.; Gross, W.L.; Wicklein, D.; Petersen, A.; Lindner, B.; Lamprecht, P.; Holle, J.U.; Hellmich, B. Wegener autoantigen induces maturation of dendritic cells and licenses them for Th1 priming via the protease-activated receptor-2 pathway (2006), Blood, 107, 4440-4448.
[Zani 2004] Zani, M.L.; Nobar, S.M.; Lacour, S.A.; Lemoine, S.; Boudier, C.; Bieth, J.G.; Moreau, T. Kinetics of the inhibition of neutrophil proteinases by recombinant elafin and pre-elafin (trappin-2) expressed in Pichia pastoris (2004), Eur. J. Biochem., 271, 2370-2378.
[Nobar 2005] Nobar, S.M.; Zani, M.L.; Boudier, C.; Moreau, T.; Bieth, J.G. Oxidized elafin and trappin poorly inhibit the elastolytic activity of neutrophil elastase and proteinase 3 (2005), FEBS J., 272, 5883-5893.
[Wiesner 2005] Wiesner, O.; Litwiller, R.D.; Hummel, A.M.; Viss, M.A.; McDonald, C.J.; Jenne, D.E.; Fass, D.N.; Specks, U. Differences between human proteinase 3 and neutrophil elastase and their murine homologues are relevant for murine model experiments (2005), FEBS Lett., 579, 5305-5312.
[Hirche 2004] Hirche, T.O.; Crouch, E.C.; Espinola, M.; Brokelman, T.J.; Mecham, R.P.; DeSilva, N.; Cooley, J.; Remold-O'Donnell, E.; Belaaouaj, A. Neutrophil serine proteinases inactivate surfactant protein D by cleaving within a conserved subregion of the carbohydrate recognition domain (2004), J. Biol. Chem., 279, 27688-27698.
[Dublet 2005] Dublet, B.; Ruello, A.; Pederzoli, M.; Hajjar, E.; Courbebaisse, M.; Canteloup, S.; Reuter, N.; Witko-Sarsat, V. Cleavage of p21/WAF1/CIP1 by proteinase 3 modulates differentiation of a monocytic cell line. Molecular analysis of the cleavage site (2005), J. Biol. Chem., 280, 30242-30253.
[Pederzoli 2005] Pederzoli, M.; Kantari, C.; Gausson, V.; Moriceau, S.; Witko-Sarsat, V. Proteinase-3 induces procaspase-3 activation in the absence of apoptosis: potential role of this compartmentalized activation of membrane-associated procaspase-3 in neutrophils (2005), J. Immunol., 174, 6381-6390.
[Hajjar 2006] Hajjar, E.; Korkmaz, B.; Gauthier, F.; Brandsdal, B.O.; Witko-Sarsat, V.; Reuter, N. Inspection of the binding sites of proteinase3 for the design of a highly specific substrate (2006), J. Med. Chem., 49, 1248-1260.
[Schreiber 2004] Schreiber, A.; Luft, F.C.; Kettritz, R. Membrane proteinase 3 expression and ANCA-induced neutrophil activation (2004), Kidney Int., 65, 2172-2183.
[Pendergraft 2004] Pendergraft, W.F.3rd.; Rudolph, E.H.; Falk, R.J.; Jahn, J.E.; Grimmler, M.; Hengst, L.; Jennette, J.C.; Preston, G.A. Proteinase 3 sidesteps caspases and cleaves p21 Waf1/Cip1/Sdi1 to induce endothelial cell apoptosis (2004), Kidney Int., 65, 75-84.
[Novick 2006] Novick, D.; Rubinstein, M.; Azam, T.; Rabinkov, A.; Dinarello, C.A.; Kim, S.H. Proteinase 3 is an IL-32 binding protein (2006), Proc. Natl. Acad. Sci. USA, 103, 3316-3321.
[Korkmaz 2008] Korkmaz, B.; Moreau, T.; Gauthier, F. Neutrophil elastase, proteinase 3 and cathepsin G: physicochemical properties, activity and physiopathological functions (2008), Biochimie, 90, 227-242.
[Mueller 2007] Mueller, A.; Voswinkel, J.; Gottschlich, S.; Csernok, E. Human proteinase 3 (PR3) and its binding molecules: implications for inflammatory and PR3-related autoimmune responses (2007), Ann. N. Y. Acad. Sci., 1109, 84-92.
[Kantari 2007] Kantari, C.; Pederzoli-Ribeil, M.; Amir-Moazami, O.; Gausson-Dorey, V.; Moura, I.C.; Lecomte, M.C.; Benhamou, M.; Witko-Sarsat, V. Proteinase 3, the Wegener autoantigen, is externalized during neutrophil apoptosis: evidence for a functional association with phospholipid scramblase 1 and interference with macrophage phagocytosis (2007), Blood, 110, 4086-4095.
[Jenne 2006] Jenne, D.E.; Kuhl, A. Production and applications of recombinant proteinase 3, Wegeners autoantigen: problems and perspectives (2006), Clin. Nephrol., 66, 153-159.
[Csernok 2008] Csernok, E.; Moosig, F.; Gross, W.L. Pathways to ANCA production: From differentiation of dendritic cells by proteinase 3 to B lymphocyte maturation in Wegeners granuloma (2008), Clin. Rev. Allergy Immunol., 34, 300-306.
[Hajjar 2007] Hajjar, E.; Korkmaz, B.; Reuter, N. Differences in the substrate binding sites of murine and human proteinase 3 and neutrophil elastase (2007), FEBS Lett., 581, 5685-5690.
[Specks 2007] Specks, U.; Fass, D.N.; Finkielman, J.D.; Hummel, A.M.; Viss, M.A.; Litwiller, R.D.; McDonald, C.J. Functional significance of Asn-linked glycosylation of proteinase 3 for enzymatic activity, processing, targeting, and recognition by anti-neutrophil cytoplasmic antibodies (2007), J. Biochem., 141, 101-112.
[Korkmaz 2007] Korkmaz, B.; Hajjar, E.; Kalupov, T.; Reuter, N.; Brillard-Bourdet, M.; Moreau, T.; Juliano, L.; Gauthier, F. Influence of charge distribution at the active site surface on the substrate specificity of human neutrophil protease 3 and elastase. A kinetic and molecular modeling analysis (2007), J. Biol. Chem., 282, 1989-1997.
[Vong 2007] Vong, L.; DAcquisto, F.; Pederzoli-Ribeil, M.; Lavagno, L.; Flower, R.J.; Witko-Sarsat, V.; Perretti, M. Annexin 1 cleavage in activated neutrophils: a pivotal role for proteinase 3 (2007), J. Biol. Chem., 282, 29998-30004.
[Fridlich 2006] Fridlich, R.; David, A.; Aviram, I. Membrane proteinase 3 and its interactions within microdomains of neutrophil membranes (2006), J. Cell. Biochem., 99, 117-125.
[Bauer 2007] Bauer, S.; Abdgawad, M.; Gunnarsson, L.; Segelmark, M.; Tapper, H.; Hellmark, T. Proteinase 3 and CD177 are expressed on the plasma membrane of the same subset of neutrophils (2007), J. Leukoc. Biol., 81, 458-464.
[Villegas-Mendez 2007] Villegas-Mendez, A.; Montes, R.; Ambrose, L.R.; Warrens, A.N.; Laffan, M.; Lane, D.A. Proteolysis of the endothelial cell protein C receptor by neutrophil proteinase 3 (2007), J. Thromb. Haemost., 5, 980-988.
[Damoiseaux 2009] Damoiseaux, J.; Daehnrich, C.; Rosemann, A.; Probst, C.; Komorowski, L.; Stegeman, C.A.; Egerer, K.; Hiepe, F.; van Paassen, P.; Stoecker, W.; Schlumberger, W.; Tervaert, J.W. A novel enzyme-linked immunosorbent assay using a mixture of human native and recombinant proteinase-3 significantly improves the diagnostic potential for antineutrophil cytoplasmic antibody-associated vasculitis (2009), Ann. Rheum. Dis., 68, 228-233.
[Armstrong 2009] Armstrong, L.; Godinho, S.I.; Uppington, K.M.; Whittington, H.A.; Millar, A.B. Tumour necrosis factor-alpha processing in interstitial lung disease: a potential role for exogenous proteinase-3 (2009), Clin. Exp. Immunol., 156, 336-343.
[Kasuga 2008] Kasuga, A.; Mandai, Y.; Katsuno, T.; Sato, T.; Yamaguchi, T.; Yokosuka, O. Pulmonary complications resembling Wegeners granulomatosis in ulcerative colitis with elevated proteinase-3 anti-neutrophil cytoplasmic antibody (2008), Intern. Med., 47, 1211-1214.
[Wysocka 2010a] Wysocka, M.; Lesner, A.; Majkowska, G.; Legowska, A.; Guzow, K.; Rolka, K.; Wiczk, W. The new fluorogenic substrates of neutrophil proteinase 3 optimized in prime site region (2010), Anal. Biochem., 399, 196-201.
[Wysocka 2010b] Wysocka, M.; Lesner, A.; Guzow, K.; Kulczycka, J.; Legowska, A.; Wiczk, W.; Rolka, K. Highly specific substrates of proteinase 3 containing 3-(2-benzoxazol-5-yl)-l-alanine and their application for detection of this enzyme in human serum (2010), Anal. Chem., 82, 3883-3889.
[Hu 2009a] Hu, N.; Westra, J.; Huitema, M.G.; Bijl, M.; Brouwer, E.; Stegeman, C.A.; Heeringa, P.; Limburg, P.C.; Kallenberg, C.G. Coexpression of CD177 and membrane proteinase 3 on neutrophils in antineutrophil cytoplasmic autoantibody-associated systemic vasculitis: anti-proteinase 3-mediated neutrophil activation is independent of the role of CD177-expressing neutrophils (2009), Arthritis Rheum., 60, 1548-1557.
[Joosten 2009] Joosten, L.A.; Netea, M.G.; Fantuzzi, G.; Koenders, M.I.; Helsen, M.M.; Sparrer, H.; Pham, C.T.; van der Meer, J.W.; Dinarello, C.A.; van den Berg, W.B. Inflammatory arthritis in caspase 1 gene-deficient mice: contribution of proteinase 3 to caspase 1-independent production of bioactive interleukin-1beta (2009), Arthritis Rheum., 60, 3651-3662.
[Hu 2009b] Hu, N.; Westra, J.; Kallenberg, C.G. Membrane-bound proteinase 3 and its receptors: relevance for the pathogenesis of Wegeners Granulomatosis (2009), Autoimmun. Rev., 8, 510-514.
[Hajjar 2010] Hajjar, E.; Broemstrup, T.; Kantari, C.; Witko-Sarsat, V.; Reuter, N. Structures of human proteinase 3 and neutrophil elastase - so similar yet so different (2010), FEBS J., 277, 2238-2254.
[Korkmaz 2009] Korkmaz, B.; Jaillet, J.; Jourdan, M.L.; Gauthier, A.; Gauthier, F.; Attucci, S. Catalytic activity and inhibition of Wegener antigen proteinase 3 on the cell surface of human polymorphonuclear neutrophils (2009), J. Biol. Chem., 284, 19896-19902.
[Kahn 2009] Kahn, R.; Hellmark, T.; Leeb-Lundberg, L.M.; Akbari, N.; Todiras, M.; Olofsson, T.; Wieslander, J.; Christensson, A.; Westman, K.; Bader, M.; Mueller-Esterl, W.; Karpman, D. Neutrophil-derived proteinase 3 induces kallikrein-independent release of a novel vasoactive kinin (2009), J. Immunol., 182, 7906-7915.
[Kuhl 2010] Kuhl, A.; Korkmaz, B.; Utecht, B.; Kniepert, A.; Schoenermarck, U.; Specks, U.; Jenne, D.E. Mapping of conformational epitopes on human proteinase 3, the autoantigen of Wegener's granulomatosis (2010), J. Immunol., 185, 387-399.
[Hajjar 2009] Hajjar, E.; Dejaegere, A.; Reuter, N. Challenges in pKa predictions for proteins: the case of Asp213 in human proteinase 3 (2009), J. Phys. Chem. A, 113, 11783-11792.
[Hua 2009] Hua, F.; Wilde, B.; Dolff, S.; Witzke, O. T-lymphocytes and disease mechanisms in Wegeners granulomatosis (2009), Kidney Blood Press. Res., 32, 389-398.
[Piesche 2009] Piesche, M.; Hildebrandt, Y.; Chapuy, B.; Wulf, G.G.; Truemper, L.; Schroers, R. Characterization of HLA-DR-restricted T-cell epitopes derived from human proteinase 3 (2009), Vaccine, 27, 4718-4723.
[Abdgawad 2010] Abdgawad, M.; Gunnarsson, L.; Bengtsson, A.A.; Geborek, P.; Nilsson, L.; Segelmark, M.; Hellmark, T. Elevated neutrophil membrane expression of proteinase 3 is dependent upon CD177 expression (2010), Clin. Exp. Immunol., 161, 89-97.
[Kaellquist 2010] Kaellquist, L.; Rosen, H.; Nordenfelt, P.; Calafat, J.; Janssen, H.; Persson, A.M.; Hansson, M.; Olsson, I. Neutrophil elastase and proteinase 3 trafficking routes in myelomonocytic cells (2010), Exp. Cell Res., 316, 3182-3196.
[Kantari 2011] Kantari, C.; Millet, A.; Gabillet, J.; Hajjar, E.; Broemstrup, T.; Pluta, P.; Reuter, N.; Witko-Sarsat, V. Molecular analysis of the membrane insertion domain of proteinase 3, the Wegeners autoantigen, in RBL cells: implication for its pathogenic activity (2011), J. Leukoc. Biol., 90, 941-950.
[Kim 2011] Kim, Y.C.; Shin, J.E.; Lee, S.H.; Chung, W.J.; Lee, Y.S.; Choi, B.K.; Choi, Y. Membrane-bound proteinase 3 and PAR2 mediate phagocytosis of non-opsonized bacteria in human neutrophils (2011), Mol. Immunol., 48, 1966-1974.
[Broemstrup 2010] Broemstrup, T.; Reuter, N. How does proteinase 3 interact with lipid bilayers? (2010), Phys. Chem. Chem. Phys., 12, 7487-7496.
[Hwang 2015] Hwang, T.L.; Wang, W.H.; Wang, T.Y.; Yu, H.P.; Hsieh, P.W. Synthesis and pharmacological characterization of 2-aminobenzaldehyde oxime analogs as dual inhibitors of neutrophil elastase and proteinase 3 (2015), Bioorg. Med. Chem., 23, 1123-1134.
[Hinkofer 2015] Hinkofer, L.C.; Hummel, A.M.; Stone, J.H.; Hoffman, G.S.; Merkel, P.A.; Spiera, E.R.; St Clair, W.; McCune, J.W.; Davis, J.C.; Specks, U.; Jenne, D.E. Allosteric modulation of proteinase 3 activity by anti-neutrophil cytoplasmic antibodies in granulomatosis with polyangiitis (2015), J. Autoimmun., 59, 43-52.
[Hinkofer 2013] Hinkofer, L.C.; Seidel, S.A.; Korkmaz, B.; Silva, F.; Hummel, A.M.; Braun, D.; Jenne, D.E.; Specks, U. A monoclonal antibody (MCPR3-7) interfering with the activity of proteinase 3 by an allosteric mechanism (2013), J. Biol. Chem., 288, 26635-26648.
[Budnjo 2014] Budnjo, A.; Narawane, S.; Grauffel, C.; Schillinger, A.S.; Fossen, T.; Reuter, N.; Haug, B.E. Reversible ketomethylene-based inhibitors of human neutrophil proteinase 3 (2014), J. Med. Chem., 57, 9396-9408.
[Grzywa 2019] Grzywa, R.; Lesner, A.; Korkmaz, B.; Sienczyk, M. Proteinase 3 phosphonic inhibitors (2019), Biochimie, 166, 142-149 .
[Popow-Stellmaszyk 2018] Popow-Stellmaszyk, J.; Bajorowicz, B.; Malankowska, A.; Wysocka, M.; Klimczuk, T.; Zaleska-Medynska, A.; Lesner, A. Design, synthesis, and enzymatic evaluation of novel ZnO quantum Dot-based assay for detection of proteinase 3 activity (2018), Bioconjug. Chem., 29, 1576-1583 .
[Fu 2018] Fu, Z.; Thorpe, M.; Akula, S.; Chahal, G.; Hellman, L.T. Extended cleavage specificity of human neutrophil elastase, human proteinase 3, and their distant ortholog clawed frog PR3 - three elastases with similar primary but different extended specificities and stability (2018), Front. Immunol., 9, 2387 .
[Chen 2018] Chen, Y.; Liu, Z.; Pan, T.; Chen, E.; Mao, E.; Chen, Y.; Tan, R.; Wang, X.; Tian, R.; Liu, J.; Qu, H. JMJD3 is involved in neutrophil membrane proteinase 3 overexpression during the hyperinflammatory response in early sepsis (2018), Int. Immunopharmacol., 59, 40-46 .
[Martin 2016] Martin, K.R.; Kantari-Mimoun, C.; Yin, M.; Pederzoli-Ribeil, M.; Angelot-Delettre, F.; Ceroi, A.; Grauffel, C.; Benhamou, M.; Reuter, N.; Saas, P.; Frachet, P.; Boulanger, C.M.; Witko-Sarsat, V. Proteinase 3 is a phosphatidylserine-binding protein that affects the production and function of microvesicles (2016), J. Biol. Chem., 291, 10476-10489 .